EC 2.7.11.22: cyclin-dependent kinase (BRENDA) (part 8 of 23)

Cofactors (continued):
- cyclin D2 (expression analysis in response to Cdk-Activity and phytohormone levels, e.g. of cytokinin and abscisic acid, cytokinin stimulates sucrose-dependently the expression of cyclin D2 at the late germination state of the embryo); Zea mays [Gutierrez 2005]
- cyclin D2 (regulatory subunit of the holoenzyme formed with CDK4); Homo sapiens [Li 2003a]
- cyclin D2 (regulatory subunit, dependent on); Homo sapiens [Li 2004]
- cyclin D2 (required regulatory subunit of cdk6); Homo sapiens [Van Dross 2005]
- cyclin D3 (PFTK1 specifically interacted with cyclin D3); Homo sapiens [Shu 2007]
- cyclin D3 (cofactor of CDK11); Homo sapiens [Leitch 2009]
- cyclin D3 (regulatory subunit of CDKs, SwissProt-ID Q8GVD9); Helianthus tuberosus [Freeman 2003]
- cyclin E; Mus musculus, Homo sapiens [Fukasawa 2008, Finlay 2008, Cheung 2007, Liem 2008, Chen 2008b]
- cyclin E (cofactor of CDK2); Homo sapiens, Rattus norvegicus [Leitch 2009, Ali 2009, Mairet-Coello 2009]
- cyclin E (dependent on, high expression level in breast cancer cells, activating low molecular weight forms L, T1, and T2 of the cyclin E are expressed in breast cancer, modeling of CDK2 activation by cyclin E, overview); Homo sapiens [Harwell 2004]
- cyclin E (full activation of CDK2 requires both binding of cyclin A or cyclin E and phosphorylation of residue T160 in the activation segment (also known as the T-loop) by the CDK-activating kinase); Homo sapiens [Bartova 2008]
- cyclin E (in complex with CDK2); Homo sapiens [Anderson 2008]
- cyclin E (interacts with and activates Cdk2); Mus musculus [Hisanaga 2003]
- cyclin E (is required as regulatory subunit of CDK2 in cell cycle G1 phase); Homo sapiens [Vax 2003]
- cyclin E (regulatory subunit of Cdk2); Homo sapiens [VanderWel 2005]
- cyclin E (required regulatory subunit of CDKs); Homo sapiens [Van Dross 2005]
- cyclin E (stabilizing regulatory subunit of Cdk2); Homo sapiens, Xenopus laevis [D'Angiolella 2003]
- cyclin E2 (cofactor of CDK3); Homo sapiens [Leitch 2009]
- cyclin H (cofactor of CDK7); Homo sapiens [Leitch 2009, Ali 2009]
- cyclin H (dependent on, regulatory subunit); Oryza sativa [Yamaguchi 2003]
- cyclin K; Homo sapiens [Wang 2008a]
- cyclin L (cofactor of CDK11); Homo sapiens [Leitch 2009]
- cyclin Pcl1; Saccharomyces cerevisiae [Huang 2007]
- cyclin Pcl10; Saccharomyces cerevisiae [Huang 2007]
- cyclin Pcl2; Saccharomyces cerevisiae [Huang 2007]
- cyclin Pcl3; Saccharomyces cerevisiae [Huang 2007]
- cyclin Pcl4; Saccharomyces cerevisiae [Huang 2007]
- cyclin Pcl5; Saccharomyces cerevisiae [Huang 2007]
- cyclin Pcl6; Saccharomyces cerevisiae [Huang 2007]
- cyclin Pcl7; Saccharomyces cerevisiae [Huang 2007]
- cyclin Pcl8; Saccharomyces cerevisiae [Huang 2007]
- cyclin Pcl9; Saccharomyces cerevisiae [Huang 2007]
- cyclin Pho80; Saccharomyces cerevisiae [Huang 2007]
- cyclin T; Arabidopsis thaliana, Homo sapiens [Kitsios 2008, Wang 2008a]
- cyclin T (CDKC1 and CDKC2 form P-TEFb-like complexes with cyclin T14 and cyclin T15); Arabidopsis thaliana [Cui 2007]
- cyclin T (cofactor of CDK9); Homo sapiens [Ali 2009]
- cyclin V (regulatory subunit of CDK6); Homo sapiens [Lu 2005]
- cyclin-1 (regulatory subunit); Plasmodium falciparum [Woodard 2003]

Metals and ions:
- Ca2+ (induces cleavage of p35 to p25 by calpains, which changes the localization of Cdk5 from the particluate to the soluble fraction); Mus musculus [Hisanaga 2003]
- Ca2+ (induces cleavage of p35 to p25 by calpains, which changes the localization of Cdk5 from the particulate to the soluble fraction); Rattus norvegicus [Hisanaga 2003]
- Ca2+ (stimulates Cdk5, Ca2+/calmodulin induce the phosphorylation of p35 by Cdk5 after stimulation of the Ca2+-permeable cation channels NMDA receptor and kainate receptor, leading to cleavage of p35 to p25); Mus musculus [Wei 2005]
- Cd2+ (can partially substitue Mg2+); eukaryota [Adams 2001]
- Co2+ (can partially substitue Mg2+); eukaryota [Adams 2001]
- Mg2+; eukaryota, Mammalia, Homo sapiens, Mus musculus, Rattus norvegicus, Saccharomyces cerevisiae, Canis lupus familiaris, Chlorocebus aethiops, Marthasterias glacialis, Zea mays, Ostreococcus tauri [MacKintosh 1994, Hunter 1995, Kemp 1994, Johnson 1996, Adams Joseph 2003, Takahashi 2003, Hamdane 2003, Darios 2005, Shelton 2004, Lambourne 2005, Zhu 2000, Bukczynska 2004, Li 2003a, Li 2004, Sachs 2003, Kesavapany 2004, Li 2003b, Harwell 2004, Habran 2005, VanderWel 2005, Brana 2005, Lu 2005, Van Dross 2005, Zhu 2005, Zhen 2004]
- Mg2+; further papers [Loog 2005, Gompel 2004, Gutierrez 2005, Corellou 2005, Watanabe 2005, Lim 2005]
- Mg2+ (coordinated by D145); Homo sapiens [Bartova 2005]
- Mg2+ (dependent on, Mg2+ is the physiologic metal ion, other divalent cations are able to support nucleotide binding, but only Mn2+, Co2+, and Cd2+ can substitute Mg2+ in supporting the catalytic activity); eukaryota [Adams 2001]
- Mg2+ (required); Homo sapiens [Flores 2010, Moshe 2011, Liberal 2012, Chen 2013]
- Mn2+; Homo sapiens, Plasmodium falciparum [Woodard 2003]
- Mn2+ (can partially substitue Mg2+); eukaryota [Adams 2001]
- Mn2+ (required); Homo sapiens [Malmstroem 2012]

Activators (+):
- 6-chloro-7,8-dihydroxy-3-methyl-1-(3-methyl-phenyl)-2,3,4,5-tetrahydro-1H-3-benzazepine, i.e. SKF83959, induces transctivation of cdk5 via the brain phosphatidylinositol-linked dopamine receptor, which is inhibited by SCH23390 or U-73122; Rattus norvegicus [Zhen 2004]
- CDK is phosphorylated by a CDK-activating kinase, positive feedback by Cdc25, Wee1, and CAK is involved in CDK regulation; eukaryota [Yang 2004]
- CDK2 is activated by phosphorylation and cyclin binding; Homo sapiens [Harwell 2004]
- CDKs are activated by phosphorylation; Mus musculus, Homo sapiens, Rattus norvegicus [Andres 2004]
- Cdk activating kinase; Homo sapiens [Moore 2007]
- Cdk5 Cdk5 requires the binding of p35, p25 (a C-terminal fragment of p35), or p39 as regulatory subunnits for activation, activation mechanism of Cdk5, overview; Mus musculus [Hisanaga 2010]
- Cdk5 is activated by phosphorylation, integrin alpha1beta1 regulates phosphorylation of the axonal cytoskeleton protein; Homo sapiens [Kesavapany 2004]
- Cdk5 requires the binding of p35, p25 (a C-terminal fragment of p35), or p39 as regulatory subunnits for activation, activation mechanism of Cdk5, overview. Proteasomal degradation of p39 is several times slower than that of p35, and the cleavage rate is also slow for p39, implicating a smaller contribution of p39 to neurodegenerative diseases; Homo sapiens [Hisanaga 2010]
- Chk1 inhibition augments Cdk activity; Homo sapiens [Enders 2006]
- T-cell protein tyrosine phosphatase phosphorylation by CDK-cyclin is not affected by diverse stress-inducing agents, hyperosmotic shock, cold shock, heat, oxidative stress, nocodazole, and anisomycin, as well as mitogens such as EGF and FBS; Homo sapiens [Bukczynska 2004]
- activation mechanism and pathway of Cdk1/cyclin B, overview; Homo sapiens [Sanchez 2003]
- activation of cyclin-dependent kinase 4 by mouse MO15-associated kinase; Mus musculus [Matsuoka 1994]
- autoregulation by a pseudosubstrate mechanism, overview; Mammalia [Kemp 1994]
- cardiac CDK9 is initially activated by hypertrophic stimuli; Homo sapiens [Wang 2008a]
- cyclin H or cyclin H together with cyclin K do not activate PNQALRE; Mus musculus [Wohlbold 2006]
- full activation of CDK2 requires both binding of cyclin A or cyclin E and phosphorylation of residue T160 in the activation segment (also known as the T-loop) by the CDK-activating kinase; Homo sapiens [Bartova 2008]
- inflammation increases Cdk5 activity; Rattus norvegicus [Pareek 2006]
- interaction of RV-cyclin with protein phosphatase 2A, overview; Homo sapiens [Rovnak 2012]
- myocardial ischemia activates Cdk2 resulting in the phosphorylation and inactivation of the retinoblastoma gene product; Mus musculus [Liem 2008]
- phosphorylation of T161 in CDKA.1 is essential for cell division during male gametophyte development; Arabidopsis thaliana [Harashima 2007]
- phosphorylation of T161 in plant CDKA is required for activation of its associated kinase; Nicotiana tabacum [Harashima 2007]
- phosphorylation of T161 is required for CDKA activation; Nicotiana tabacum [Harashima 2007]
- phosphorylation regulates the enzyme activity, cyclin activating kinase CAK phosphorylates Thr160 of cdk2 leading to activation of cdk2; eukaryota [Adams Joseph 2003]
- poor activation of CDKA with cyclin D; Physcomitrium patens [Ishikawa 2011]
- regulation by reversible phosphorylation, activation by e.g. CAK, i.e. cyclin-dependent kinase activating kinase, overview; eukaryota [Hunter 1995]
- substrate phosphorylation by CDK6 with K-cyclin from Kaposi sarcoma herpesvirus, K-cyclin expression in U2OS cells leads to fragmentation of actin stress fibers. CDK-cyclin and CDK-inhibitor-cyclin interaction mutational analysis, overview. Analysis of the inhibitor p27KIP1 docking site on cyclins, overview; Homo sapiens [Cuomo 2011]
- thapsigargin-induced apoptosis might enhance the phosphorylation of the PHF-1 epitope of tau protein by CDK5-p25, no effect by doxycycline on enzyme expression and activity; Mus musculus [Shelton 2004]
- the anomalous cdk5/p25 complex is active; Homo sapiens [Malmstroem 2012]
- the proteasomal inhibitor lactacystin induces the Cdk-dependent phosphorylation of the retinoblastoma protein; Rattus norvegicus [Rideout 2003]
- 2,5-hexanedione (CDK5 contents and activities in sciatic nerve of rats treated with 200 or 400 mg/kg 2,5-hexanedione are significantly increased in both the cytosolic and membrane fractions, increase of CDK5 content in both the cytosolic and membrane fractions of spinal cord in 200 and 400 mg/kg 2,5-hexanedione-treated rats are observed); Rattus norvegicus [BRENDA reference 695204]
- beta-amyloid peptide25-35; Rattus norvegicus [Chen 2008a]
- Calmodulin (Ca2+/calmodulin induce the phosphorylation of p35 by Cdk5 after stimulation of the Ca2+-permeable cation channels NMDA receptor and kainate receptor, leading to cleavage of p35 to p25); Mus musculus [Wei 2005]
- CDC25 phosphatase (major activator of CDK2); Mus musculus [Fukasawa 2008]
- Cdc25A; Homo sapiens [Enders 2006]
- CDK-activating kinase (the CDK-activating kinase (having three subunits, CDK7, cyclin H, and MAT1) plays a critical role in regulating cell cycle by mediating the activating phosphorylation of CDK1, CDK2, CDK4, and CDK6); Homo sapiens [Ali 2009]
- CHAPS (the detergent increases Cdk5-p35 activity with histone H1 and the autophosphorylation at p35); Rattus norvegicus [Zhu 2005]
- Cks2 (Cks 2 proteins activates Cdk2); Homo sapiens [Liberal 2012]
- Clbp1-Clbp6 (cyclins, possible regulatory subunits of Cdc28p, each influencing the enzyme activity in a distinct way, overview); Saccharomyces cerevisiae [Pic-Taylor 2004]
- Cyc2; Tetrahymena thermophila [Yan 2016]
- CYC9; Trypanosoma brucei [Monnerat 2013]
- cyclin; Nicotiana tabacum [Harashima 2007]
- cyclin (dependent on); eukaryota, Mammalia, Saccharomyces cerevisiae [MacKintosh 1994, Kemp 1994, Zhu 2000]
- cyclin (dependent on, forms complexes with cyclin A); Homo sapiens [Johnson 1996]
- cyclin (different B-type cyclins are substantially redundant for rereplication control by multiple mechanisms. S-phase cyclin Clb5 and the mitotic cyclins Clb1-4 are inferred to be capable of imposing ORC-based and MCM-based controls. S-phase cyclin Clb6 can promote initiation of replication without blocking reinitiation, activity is highly toxic when the ability of other cyclins to block reinitiation is prevented by mutation); Saccharomyces cerevisiae [Ikui 2007]
- cyclin (e.g. cyclin A and cyclin B, dependent on, forms a subunit of the enzyme after binding); eukaryota [Hunter 1995]
- cyclin (stimulates, does not affect autophosphorylation); Plasmodium falciparum [Chen 2006]
- cyclin A; Homo sapiens [Gu 2007, Moore 2007]
- cyclin A (Cdk2/cyclin A complex formation is proportional to total cyclin A levels); Homo sapiens [Larochelle 2007]
- cyclin A (activates Cdk2); Xenopus laevis, Homo sapiens [Errico 2010, Traquandi 2010]
- cyclin A (cdk2 is dependent on, required as activating subunit, complexes with cdk2); eukaryota [Adams 2001]
- cyclin A (cyclin A/Cdk2 activity selectively increases during the early stages of etoposide-induced apoptosis); Homo sapiens [Choi 2007]
- cyclin A (dependent on); Homo sapiens [Bain 2003]
- cyclin A (required for CDK2 activity); Homo sapiens [Cuomo 2011]
- cyclin A activates Cdk2; Homo sapiens [Hizli 2013]
- cyclin B; Homo sapiens [Cuomo 2011, Petrone 2016]
- cyclin B (activates CDK1); Xenopus laevis [Errico 2010]
- cyclin B (activates CDKA); Physcomitrium patens [Ishikawa 2011]
- cyclin B (required for CDK1 activity); Homo sapiens [Moshe 2011]
- cyclin Cln3 (stability of Cln3 protein is diminished in strains with low activity of Pho85, a phosphate-sensing CDK. Cln3 is an in vitro substrate of Pho85, and both proteins interact in vivo. In vivo phosphorylation of S449 and T520 is essential to maintain Cln3 levels, Pho85 activity increases the half-life of Cln3 protein); Saccharomyces cerevisiae [Menoyo 2013]
- cyclin D1; Homo sapiens [Cuomo 2011]
- cyclin D1 (CDK4 is dependent on); Mus musculus, Homo sapiens [Aggarwal 2010]
- cyclin D2; Homo sapiens [Cuomo 2011]
- cyclin D3; Homo sapiens [Cuomo 2011]
- cyclin D3 (i. e. CCND3, enhances phosphorylation of tumor suppressor Rb); Homo sapiens [Shu 2007]
- cyclin E; Homo sapiens [Moore 2007]
- cyclin E (activates Cdk2); Xenopus laevis [Errico 2010]
- cyclin E (enhances Cdk activity, overexpression activates the DNA damage response in U2-OS osteogenic sarcoma cells); Homo sapiens [Enders 2006]
- cyclin E (required by cdk2); Homo sapiens [Malmstroem 2012]
- cyclin E (required for activity); Homo sapiens [Flores 2010]
- cyclin E (required for activity of Cdk2, cyclin E is an oncoprotein implicated in breast cancer etiology that triggers the DNA damage response); Homo sapiens [Liberal 2012]
- cyclin E activates Cdk2; Homo sapiens [Hizli 2013]
- cyclin H (activates Cdk7); Homo sapiens [Leitch 2012]
- cyclin I; Homo sapiens [Hisanaga 2010]
- cyclin T (CDK9 activating partner cyclin T1); Homo sapiens [Wang 2012]
- cyclin T1 (activates Cdk9); Homo sapiens [Leitch 2012]
- dynein light chain 1 (interacts with cdk2 and enhances Cdk2 kinase activity in vivo, dynein light chain 1 accelerates the G1-S transition by enhancing the activity of Cdk2); Homo sapiens [den Hollander 2006]
- E2F1; Homo sapiens [Enders 2006]
- etoposide (activity of Cdk2 selectively increases after 6-9 h and then continues to increase over the 24 h time course of etopside treatment); Homo sapiens [Choi 2007]
- ginsenoside Rb1 (attenuates beta-amyloid peptide25-35-induced CDK5 activation); Rattus norvegicus [Chen 2008a]
- Mcm1p (regulatory coactivator, Fkh2p phosphorylation by Cdc28p is regulated by complex formation with Mcm1p and Ndd1p, and phosphorylation); Saccharomyces cerevisiae [Pic-Taylor 2004]

References:
[MacKintosh 1994] MacKintosh, C.; MacKintosh, R.W. Inhibitors of protein kinases and phosphatases (1994), Trends Biochem. Sci., 19, 444-448.
[Hunter 1995] Hunter, T. Protein kinases and phosphatases: the yin and yang of protein phosphorylation and signaling (1995), Cell, 80, 225-236.
[Kemp 1994] Kemp, B.E.; Parker, M.W.; Hu, S.; Tiganis, T.; House, C. Substrate and pseudosubstrate interactions with protein kinases: determinants of specificity (1994), Trends Biochem. Sci., 19, 440-444.
[Johnson 1996] Johnson, L.N.; Noble, M.E.M.; Owen, D.J. Active and inactive protein kinases: structural basis for regulation (1996), Cell, 85, 149-158.
[Adams Joseph 2003] Adams Joseph, A. Activation loop phosphorylation and catalysis in protein kinases: is there functional evidence for the autoinhibitor model? (2003), Biochemistry, 42, 601-607.
[Adams 2001] Adams, J.A. Kinetic and catalytic mechanisms of protein kinases (2001), Chem. Rev., 101, 2271-2290.
[Matsuoka 1994] Matsuoka, M.; Kato, J.Y.; Fisher, R.P.; Morgan, D.O.; Sherr, C.J. Activation of cyclin-dependent kinase 4 (cdk4) by mouse MO15-associated kinase (1994), Mol. Cell. Biol., 14, 7265-7275.
[Bain 2003] Bain, J.; McLauchlan, H.; Elliott, M.; Cohen, P. The specificities of protein kinase inhibitors: an update (2003), Biochem. J., 371, 199-204.
[Takahashi 2003] Takahashi, S.; Saito, T.; Hisanaga, S.; Pant, H.C.; Kulkarni, A.B. Tau phosphorylation by cyclin-dependent kinase 5/p39 during brain development reduces its affinity for microtubules (2003), J. Biol. Chem., 278, 10506-10515.
[Hamdane 2003] Hamdane, M.; Sambo, A.V.; Delobel, P.; Begard, S.; Violleau, A.; Delacourte, A.; Bertrand, P.; Benavides, J.; Buee, L. Mitotic-like tau phosphorylation by p25-Cdk5 kinase complex (2003), J. Biol. Chem., 278, 34026-34034.
[Darios 2005] Darios, F.; Muriel, M.P.; Khondiker, M.E.; Brice, A.; Ruberg, M. Neurotoxic calcium transfer from endoplasmic reticulum to mitochondria is regulated by cyclin-dependent kinase 5-dependent phosphorylation of tau (2005), J. Neurosci., 25, 4159-4168.
[Shelton 2004] Shelton, S.B.; Krishnamurthy, P.; Johnson, G.V. Effects of cyclin-dependent kinase-5 activity on apoptosis and tau phosphorylation in immortalized mouse brain cortical cells (2004), J. Neurosci. Res., 76, 110-120.
[Lambourne 2005] Lambourne, S.L.; Sellers, L.A.; Bush, T.G.; Choudhury, S.K.; Emson, P.C.; Suh, Y.H.; Wilkinson, L.S. Increased tau phosphorylation on mitogen-activated protein kinase consensus sites and cognitive decline in transgenic models for Alzheimer's disease and FTDP-17: evidence for distinct molecular processes underlying tau abnormalities (2005), Mol. Cell. Biol., 25, 278-293.
[Zhu 2000] Zhu, H.; Klemic, J.F.; Chang, S.; Bertone, P.; Casamayor, A.; Klemic, K.G.; Smith, D.; Gerstein, M.; Reed, M.A.; Snyder, M. Analysis of yeast protein kinases using protein chips (2000), Nat. Genet., 26, 283-289.
[Bukczynska 2004] Bukczynska, P.; Klingler-Hoffmann, M.; Mitchelhill, K.I.; Lam, M.H.C.; Ciccomancini, M.; Tonks, N.K.; Sarcevic, B.; Kemp, B.E.; Tiganis, T. The T-cell protein tyrosine phosphatase is phosphorylated on Ser-304 by cyclin-dependent protein kinases in mitosis (2004), Biochem. J., 380, 939-949.
[Li 2003a] Li, J.; Joo, S.H.; Tsai, M.D. An NF-kappaB-specific inhibitor, IkappaBalpha, binds to and inhibits cyclin-dependent kinase 4 (2003), Biochemistry, 42, 13476-13483.
[Li 2004] Li, J.; Melvin, W.S.; Tsai, M.D.; Muscarella, P. The nuclear protein p34SEI-1 regulates the kinase activity of cyclin-dependent kinase 4 in a concentration-dependent manner (2004), Biochemistry, 43, 4394-4399.
[Sachs 2003] Sachs, N.A.; Vaillancourt, R.R. Cyclin-dependent kinase 11p110 activity in the absence of CK2 (2003), Biochim. Biophys. Acta, 1624, 98-108.
[Kesavapany 2004] Kesavapany, S.; Li, B.S.; Amin, N.; Zheng, Y.L.; Grant, P.; Pant, H.C. Neuronal cyclin-dependent kinase 5: role in nervous system function and its specific inhibition by the Cdk5 inhibitory peptide (2004), Biochim. Biophys. Acta, 1697, 143-153.
[Yang 2004] Yang, L.; MacLellan, W.R.; Han, Z.; Weiss, J.N.; Qu, Z. Multisite phosphorylation and network dynamics of cyclin-dependent kinase signaling in the eukaryotic cell cycle (2004), Biophys. J., 86, 3432-3443.
[Andres 2004] Andres, V. Control of vascular cell proliferation and migration by cyclin-dependent kinase signalling: new perspectives and therapeutic potential (2004), Cardiovasc. Res., 63, 11-21.
[D'Angiolella 2003] D'Angiolella, V.; Mari, C.; Nocera, D.; Rametti, L.; Grieco, D. The spindle checkpoint requires cyclin-dependent kinase activity (2003), Genes Dev., 17, 2520-2525.
[Li 2003b] Li, B.S.; Ma, W.; Jaffe, H.; Zheng, Y.; Takahashi, S.; Zhang, L.; Kulkarni, A.B.; Pant, H.C. Cyclin-dependent kinase-5 is involved in neuregulin-dependent activation of phosphatidylinositol 3-kinase and Akt activity mediating neuronal survival (2003), J. Biol. Chem., 278, 35702-35709.
[Harwell 2004] Harwell, R.M.; Mull, B.B.; Porter, D.C.; Keyomarsi, K. Activation of cyclin-dependent kinase 2 by full length and low molecular weight forms of cyclin E in breast cancer cells (2004), J. Biol. Chem., 279, 12695-12705.
[Habran 2005] Habran, L.; Bontems, S.; Di Valentin, E.; Sadzot-Delvaux, C.; Piette, J. Varicella-Zoster Virus IE63 Protein Phosphorylation by Roscovitine-sensitive Cyclin-dependent Kinases Modulates Its Cellular Localization and Activity (2005), J. Biol. Chem., 280, 29135-29143.
[Vax 2003] Vax, V.V.; Bibi, R.; Diaz-Cano, S.; Gueorguiev, M.; Kola, B.; Borboli, N.; Bressac-de Paillerets, B.; Walker, G.J.; Dedov, II; Grossman, A.B.; Korbonits, M. Activating point mutations in cyclin-dependent kinase 4 are not seen in sporadic pituitary adenomas, insulinomas or Leydig cell tumours (2003), J. Endocrinol., 178, 301-310.
[Freeman 2003] Freeman, D.; Riou-Khamlichi, C.; Oakenfull, E.A.; Murray, J.A. Isolation, characterization and expression of cyclin and cyclin-dependent kinase genes in Jerusalem artichoke (Helianthus tuberosus L.) (2003), J. Exp. Bot., 54, 303-308.
[Woodard 2003] Woodard, C.L.; Li, Z.; Kathcart, A.K.; Terrell, J.; Gerena, L.; Lopez-Sanchez, M.; Kyle, D.E.; Bhattacharjee, A.K.; Nichols, D.A.; Ellis, W.; Prigge, S.T.; Geyer, J.A.; Waters, N.C. Oxindole-based compounds are selective inhibitors of Plasmodium falciparum cyclin dependent protein kinases (2003), J. Med. Chem., 46, 3877-3882.
[VanderWel 2005] VanderWel, S.N.; Harvey, P.J.; McNamara, D.J.; Repine, J.T.; Keller, P.R.; Quin, J.3rd.; Booth, R.J.; Elliott, W.L.; Dobrusin, E.M.; Fry, D.W.; Toogood, P.L. Pyrido[2,3-d]pyrimidin-7-ones as specific inhibitors of cyclin-dependent kinase 4 (2005), J. Med. Chem., 48, 2371-2387.
[Brana 2005] Brana, M.F.; Cacho, M.; Garcia, M.L.; Mayoral, E.P.; Lopez, B.; de Pascual-Teresa, B.; Ramos, A.; Acero, N.; Llinares, F.; Munoz-Mingarro, D.; Lozach, O.; Meijer, L. Pyrazolo[3,4-c]pyridazines as novel and selective inhibitors of cyclin-dependent kinases (2005), J. Med. Chem., 48, 6843-6854.
[Lu 2005] Lu, H.; Chang, D.J.; Baratte, B.; Meijer, L.; Schulze-Gahmen, U. Crystal structure of a human cyclin-dependent kinase 6 complex with a flavonol inhibitor, fisetin (2005), J. Med. Chem., 48, 737-743.
[Van Dross 2005] Van Dross, R.; Yao, S.; Asad, S.; Westlake, G.; Mays, D.J.; Barquero, L.; Duell, S.; Pietenpol, J.A.; Browning, P.J. Constitutively active K-cyclin/cdk6 kinase in Kaposi sarcoma-associated herpesvirus-infected cells (2005), J. Natl. Cancer Inst., 97, 656-666.
[Wei 2005] Wei, F.Y.; Tomizawa, K.; Ohshima, T.; Asada, A.; Saito, T.; Nguyen, C.; Bibb, J.A.; Ishiguro, K.; Kulkarni, A.B.; Pant, H.C.; Mikoshiba, K.; Matsui, H.; Hisanaga, S. Control of cyclin-dependent kinase 5 (Cdk5) activity by glutamatergic regulation of p35 stability (2005), J. Neurochem., 93, 502-512.
[Zhu 2005] Zhu, Y.S.; Saito, T.; Asada, A.; Maekawa, S.; Hisanaga, S. Activation of latent cyclin-dependent kinase 5 (Cdk5)-p35 complexes by membrane dissociation (2005), J. Neurochem., 94, 1535-1545.
[Rideout 2003] Rideout, H.J.; Wang, Q.; Park, D.S.; Stefanis, L. Cyclin-dependent kinase activity is required for apoptotic death but not inclusion formation in cortical neurons after proteasomal inhibition (2003), J. Neurosci., 23, 1237-1245.
[Sanchez 2003] Sanchez, V.; McElroy, A.K.; Spector, D.H. Mechanisms governing maintenance of Cdk1/cyclin B1 kinase activity in cells infected with human cytomegalovirus (2003), J. Virol., 77, 13214-13224.
[Pic-Taylor 2004] Pic-Taylor, A.; Darieva, Z.; Morgan, B.A.; Sharrocks, A.D. Regulation of cell cycle-specific gene expression through cyclin-dependent kinase-mediated phosphorylation of the forkhead transcription factor Fkh2p (2004), Mol. Cell. Biol., 24, 10036-10046.
[Zhen 2004] Zhen, X.; Goswami, S.; Abdali, S.A.; Gil, M.; Bakshi, K.; Friedman, E. Regulation of cyclin-dependent kinase 5 and calcium/calmodulin-dependent protein kinase II by phosphatidylinositol-linked dopamine receptor in rat brain (2004), Mol. Pharmacol., 66, 1500-1507.
[Loog 2005] Loog, M.; Morgan, D.O. Cyclin specificity in the phosphorylation of cyclin-dependent kinase substrates (2005), Nature, 434, 104-108.
[Hisanaga 2003] Hisanaga, S.; Saito, T. The regulation of cyclin-dependent kinase 5 activity through the metabolism of p35 or p39 Cdk5 activator (2003), Neurosignals, 12, 221-229.
[Gompel 2004] Gompel, M.; Soulie, C.; Ceballos-Picot, I.; Meijer, L. Expression and activity of cyclin-dependent kinases and glycogen synthase kinase-3 during NT2 neuronal differentiation (2004), Neurosignals, 13, 134-143.
[Gutierrez 2005] Gutierrez, R.; Quiroz-Figueroa, F.; Vazquez-Ramos, J.M. Maize cyclin D2 expression, associated kinase activity, and effect of phytohormones during germination (2005), Plant Cell Physiol., 46, 166-173.
[Corellou 2005] Corellou, F.; Camasses, A.; Ligat, L.; Peaucellier, G.; Bouget, F.Y. Atypical regulation of a green lineage-specific B-type cyclin-dependent kinase (2005), Plant Physiol., 138, 1627-1636.
[Yamaguchi 2003] Yamaguchi, M.; Kato, H.; Yoshida, S.; Yamamura, S.; Uchimiya, H.; Umeda, M. Control of in vitro organogenesis by cyclin-dependent kinase activities in plants (2003), Proc. Natl. Acad. Sci. USA, 100, 8019-8023.
[Watanabe 2005] Watanabe, N.; Arai, H.; Iwasaki, J.i.; Shiina, M.; Ogata, K.; Hunter, T.; Osada, H. Cyclin-dependent kinase (CDK) phosphorylation destabilizes somatic wee1 via multiple pathways (2005), Proc. Natl. Acad. Sci. USA, 102, 11663-11668.
[Lim 2005] Lim, J.T.; Mansukhani, M.; Weinstein, I.B. Cyclin-dependent kinase 6 associates with the androgen receptor and enhances its transcriptional activity in prostate cancer cells (2005), Proc. Natl. Acad. Sci. USA, 102, 5156-5161.
[Bartova 2005] Bartova, I.; Otyepka, M.; Kriz, Z.; Koca, J. The mechanism of inhibition of the cyclin-dependent kinase-2 as revealed by the molecular dynamics study on the complex CDK2 with the peptide substrate HHASPRK (2005), Protein Sci., 14, 445-451.
[Choi 2007] Choi, J.S.; Shin, S.; Jin, Y.H.; Yim, H.; Koo, K.T.; Chun, K.H.; Oh, Y.T.; Lee, W.H.; Lee, S.K. Cyclin-dependent protein kinase 2 activity is required for mitochondrial translocation of Bax and disruption of mitochondrial transmembrane potential during etoposide-induced apoptosis (2007), Apoptosis, 12, 1229-1241.
[Gu 2007] Gu, J.; Bourne, P.E. Identifying allosteric fluctuation transitions between different protein conformational states as applied to cyclin dependent kinase 2 (2007), BMC Bioinformatics, 8, 45.
[den Hollander 2006] den Hollander, P.; Kumar, R. Dynein light chain 1 contributes to cell cycle progression by increasing cyclin-dependent kinase 2 activity in estrogen-stimulated cells (2006), Cancer Res., 66, 5941-5949.
[Wohlbold 2006] Wohlbold, L.; Larochelle, S.; Liao, J.C.; Livshits, G.; Singer, J.; Shokat, K.M.; Fisher, R.P. The cyclin-dependent kinase (CDK) family member PNQALRE/CCRK supports cell proliferation but has no intrinsic CDK-activating kinase (CAK) activity (2006), Cell Cycle, 5, 546-554.
[Enders 2006] Enders, G.H.; Maude, S.L. Traffic safety for the cell: influence of cyclin-dependent kinase activity on genomic stability (2006), Gene, 371, 1-6.
[Ikui 2007] Ikui, A.E.; Archambault, V.; Drapkin, B.J.; Campbell, V.; Cross, F.R. Cyclin and cyclin-dependent kinase substrate requirements for preventing rereplication reveal the need for concomitant activation and inhibition (2007), Genetics, 175, 1011-1022.
[Chen 2006] Chen, Y.; Jirage, D.; Caridha, D.; Kathcart, A.K.; Cortes, E.A.; Dennull, R.A.; Geyer, J.A.; Prigge, S.T.; Waters, N.C. Identification of an effector protein and gain-of-function mutants that activate Pfmrk, a malarial cyclin-dependent protein kinase (2006), Mol. Biochem. Parasitol., 149, 48-57.
[Larochelle 2007] Larochelle, S.; Merrick, K.A.; Terret, M.E.; Wohlbold, L.; Barboza, N.M.; Zhang, C.; Shokat, K.M.; Jallepalli, P.V.; Fisher, R.P. Requirements for Cdk7 in the assembly of Cdk1/cyclin B and activation of Cdk2 revealed by chemical genetics in human cells (2007), Mol. Cell, 25, 839-850.
[Harashima 2007] Harashima, H.; Shinmyo, A.; Sekine, M. Phosphorylation of threonine 161 in plant cyclin-dependent kinase A is required for cell division by activation of its associated kinase (2007), Plant J., 52, 435-448.
[Pareek 2006] Pareek, T.K.; Keller, J.; Kesavapany, S.; Pant, H.C.; Iadarola, M.J.; Brady, R.O.; Kulkarni, A.B. Cyclin-dependent kinase 5 activity regulates pain signaling (2006), Proc. Natl. Acad. Sci. USA, 103, 791-796.
[Shu 2007] Shu, F.; Lv, S.; Qin, Y.; Ma, X.; Wang, X.; Peng, X.; Luo, Y.; Xu, B.E.; Sun, X.; Wu, J. Functional characterization of human PFTK1 as a cyclin-dependent kinase (2007), Proc. Natl. Acad. Sci. USA, 104, 9248-9253.
[Moore 2007] Moore, N.L.; Narayanan, R.; Weigel, N.L. Cyclin dependent kinase 2 and the regulation of human progesterone receptor activity (2007), Steroids, 72, 202-209.
[Fukasawa 2008] Fukasawa, K. P53, cyclin-dependent kinase and abnormal amplification of centrosomes (2008), Biochim. Biophys. Acta, 1786, 15-23.
[Finlay 2008] Finlay, M.R.; Acton, D.G.; Andrews, D.M.; Barker, A.J.; Dennis, M.; Fisher, E.; Graham, M.A.; Green, C.P.; Heaton, D.W.; Karoutchi, G.; Loddick, S.A.; Morgentin, R.; Roberts, A.; Tucker, J.A.; Weir, H.M. Imidazole piperazines: SAR and development of a potent class of cyclin-dependent kinase inhibitors with a novel binding mode (2008), Bioorg. Med. Chem. Lett., 18, 4442-4446.
[Anderson 2008] Anderson, M.; Andrews, D.M.; Barker, A.J.; Brassington, C.A.; Breed, J.; Byth, K.F.; Culshaw, J.D.; Finlay, M.R.; Fisher, E.; McMiken, H.H.; Green, C.P.; Heaton, D.W.; Nash, I.A.; Newcombe, N.J.; Oakes, S.E.; Pauptit, R.A.; Roberts, A.; Stanway, J.J.; Thomas, A.P.; Tucker, J.A.; Walker, M.; Weir, H.M. Imidazoles: SAR and development of a potent class of cyclin-dependent kinase inhibitors (2008), Bioorg. Med. Chem. Lett., 18, 5487-5492.
[Cheung 2007] Cheung, Z.H.; Ip, N.Y. The roles of cyclin-dependent kinase 5 in dendrite and synapse development (2007), Biotechnol. J., 2, 949-957.
[Chen 2008a] Chen, X.; Huang, T.; Zhang, J.; Song, J.; Chen, L.; Zhu, Y. Involvement of calpain and p25 of CDK5 pathway in ginsenoside Rb1s attenuation of beta-amyloid peptide25-35-induced tau hyperphosphorylation in cortical neurons (2008), Brain Res., 1200, 99-106.
[Liem 2008] Liem, D.A.; Zhao, P.; Angelis, E.; Chan, S.S.; Zhang, J.; Wang, G.; Berthet, C.; Kaldis, P.; Ping, P.; Maclellan, W.R. Cyclin-dependent kinase 2 signaling regulates myocardial ischemia/reperfusion injury (2008), J. Mol. Cell. Cardiol., 45, 610-616.
[Huang 2007] Huang, D.; Friesen, H.; Andrews, B. Pho85, a multifunctional cyclin-dependent protein kinase in budding yeast (2007), Mol. Microbiol., 66, 303-314.
[Cui 2007] Cui, X.; Fan, B.; Scholz, J.; Chen, Z. Roles of Arabidopsis cyclin-dependent kinase C complexes in cauliflower mosaic virus infection, plant growth, and development (2007), Plant Cell, 19, 1388-1402.
[Kitsios 2008] Kitsios, G.; Alexiou, K.G.; Bush, M.; Shaw, P.; Doonan, J.H. A cyclin-dependent protein kinase, CDKC2, colocalizes with and modulates the distribution of spliceosomal components in Arabidopsis (2008), Plant J., 54, 220-235.
[Bartova 2008] Bartova, I.; Koca, J.; Otyepka, M. Functional flexibility of human cyclin-dependent kinase-2 and its evolutionary conservation (2008), Protein Sci., 17, 22-33.
[Chen 2008b] Chen, H.; Van Duyne, R.; Zhang, N.; Kashanchi, F.; Zeng, C. A novel binding pocket of cyclin-dependent kinase 2 (2008), Proteins, 74, 122-132.
[BRENDA reference 695204] BRENDA reference 695204 
[Wang 2008a] Wang, S.; Fischer, P.M. Cyclin-dependent kinase 9: a key transcriptional regulator and potential drug target in oncology, virology and cardiology (2008), Trends Pharmacol. Sci., 29, 302-313.
[Leitch 2009] Leitch, A.E.; Haslett, C.; Rossi, A.G. Cyclin-dependent kinase inhibitor drugs as potential novel anti-inflammatory and pro-resolution agents (2009), Br. J. Pharmacol., 158, 1004-1016.
[Ali 2009] Ali, S.; Heathcote, D.A.; Kroll, S.H.; Jogalekar, A.S.; Scheiper, B.; Patel, H.; Brackow, J.; Siwicka, A.; Fuchter, M.J.; Periyasamy, M.; Tolhurst, R.S.; Kanneganti, S.K.; Snyder, J.P.; Liotta, D.C.; Aboagye, E.O.; Barrett, A.G.; Coombes, R.C. The development of a selective cyclin-dependent kinase inhibitor that shows antitumor activity (2009), Cancer Res., 69, 6208-6215.
[Mairet-Coello 2009] Mairet-Coello, G.; Tury, A.; DiCicco-Bloom, E. Insulin-like growth factor-1 promotes G1/S cell cycle progression through bidirectional regulation of cyclins and cyclin-dependent kinase inhibitors via the phosphatidylinositol 3-kinase/Akt pathway in developing rat cerebral cortex (2009), J. Neurosci., 29, 775-788.
[Errico 2010] Errico, A.; Deshmukh, K.; Tanaka, Y.; Pozniakovsky, A.; Hunt, T. Identification of substrates for cyclin dependent kinases (2010), Adv. Enzyme Regul., 50, 375-399.
[Malmstroem 2012] Malmstroem, J.; Viklund, J.; Slivo, C.; Costa, A.; Maudet, M.; Sandelin, C.; Hiller, G.; Olsson, L.L.; Aagaard, A.; Geschwindner, S.; Xue, Y.; Vasaenge, M. Synthesis and structure-activity relationship of 4-(1,3-benzothiazol-2-yl)-thiophene-2-sulfonamides as cyclin-dependent kinase 5 (cdk5)/p25 inhibitors (2012), Bioorg. Med. Chem. Lett., 22, 5919-5923.
[Aggarwal 2010] Aggarwal, P.; Vaites, L.P.; Kim, J.K.; Mellert, H.; Gurung, B.; Nakagawa, H.; Herlyn, M.; Hua, X.; Rustgi, A.K.; McMahon, S.B.; Diehl, J.A. Nuclear cyclin D1/CDK4 kinase regulates CUL4 expression and triggers neoplastic growth via activation of the PRMT5 methyltransferase (2010), Cancer Cell, 18, 329-340.
[Leitch 2012] Leitch, A.E.; Lucas, C.D.; Marwick, J.A.; Duffin, R.; Haslett, C.; Rossi, A.G. Cyclin-dependent kinases 7 and 9 specifically regulate neutrophil transcription and their inhibition drives apoptosis to promote resolution of inflammation (2012), Cell Death Differ., 19, 1950-1961.
[Flores 2010] Flores, O.; Wang, Z.; Knudsen, K.E.; Burnstein, K.L. Nuclear targeting of cyclin-dependent kinase 2 reveals essential roles of cyclin-dependent kinase 2 localization and cyclin E in vitamin D-mediated growth inhibition (2010), Endocrinology, 151, 896-908.
[Moshe 2011] Moshe, Y.; Bar-On, O.; Ganoth, D.; Hershko, A. Regulation of the action of early mitotic inhibitor 1 on the anaphase-promoting complex/cyclosome by cyclin-dependent kinases (2011), J. Biol. Chem., 286, 16647-16657.
[Cuomo 2011] Cuomo, M.E.; Platt, G.M.; Pearl, L.H.; Mittnacht, S. Cyclin-cyclin-dependent kinase regulatory response is linked to substrate recognition (2011), J. Biol. Chem., 286, 9713-9725.
[Traquandi 2010] Traquandi, G.; Ciomei, M.; Ballinari, D.; Casale, E.; Colombo, N.; Croci, V.; Fiorentini, F.; Isacchi, A.; Longo, A.; Mercurio, C.; Panzeri, A.; Pastori, W.; Pevarello, P.; Volpi, D.; Roussel, P.; Vulpetti, A.; Brasca, M.G. Identification of potent pyrazolo[4,3-h]quinazoline-3-carboxamides as multi-cyclin-dependent kinase inhibitors (2010), J. Med. Chem., 53, 2171-2187.
[Hisanaga 2010] Hisanaga, S.; Endo, R. Regulation and role of cyclin-dependent kinase activity in neuronal survival and death (2010), J. Neurochem., 115, 1309-1321.
[Rovnak 2012] Rovnak, J.; Brewster, C.D.; Quackenbush, S.L. Retroviral cyclin enhances cyclin-dependent kinase-8 activity (2012), J. Virol., 86, 5742-5751.
[Menoyo 2013] Menoyo, S.; Ricco, N.; Bru, S.; Hernandez-Ortega, S.; Escote, X.; Aldea, M.; Clotet, J. Phosphate-activated cyclin-dependent kinase stabilizes G1 cyclin to trigger cell cycle entry (2013), Mol. Cell. Biol., 33, 1273-1284.
[Hizli 2013] Hizli, A.A.; Chi, Y.; Swanger, J.; Carter, J.H.; Liao, Y.; Welcker, M.; Ryazanov, A.G.; Clurman, B.E. Phosphorylation of eukaryotic elongation factor 2 (eEF2) by cyclin A-cyclin-dependent kinase 2 regulates its inhibition by eEF2 kinase (2013), Mol. Cell. Biol., 33, 596-604.
[Ishikawa 2011] Ishikawa, M.; Murata, T.; Sato, Y.; Nishiyama, T.; Hiwatashi, Y.; Imai, A.; Kimura, M.; Sugimoto, N.; Akita, A.; Oguri, Y.; Friedman, W.E.; Hasebe, M.; Kubo, M. Physcomitrella cyclin-dependent kinase A links cell cycle reactivation to other cellular changes during reprogramming of leaf cells (2011), Plant Cell, 23, 2924-2938.
[Wang 2012] Wang, H.; Xu, Y.; Fang, Z.; Chen, S.; Balk, S.P.; Yuan, X. Doxycycline regulated induction of AKT in murine prostate drives proliferation independently of p27 cyclin dependent kinase inhibitor downregulation (2012), PLoS ONE, 7, e41330.
[Liberal 2012] Liberal, V.; Martinsson-Ahlzen, H.S.; Liberal, J.; Spruck, C.H.; Widschwendter, M.; McGowan, C.H.; Reed, S.I. Cyclin-dependent kinase subunit (Cks) 1 or Cks2 overexpression overrides the DNA damage response barrier triggered by activated oncoproteins (2012), Proc. Natl. Acad. Sci. USA, 109, 2754-2759.
[Chen 2013] Chen, N.; Yang, H.; Niu, J.; Liu, S. Determination of kinetic parameters and structure-activity relationships of ginsenosides as inhibitors of cyclin-dependent kinase 5/p25 using ultra-pressure liquid chromatography with triple quadrupole tandem mass spectrometry (2013), Rapid Commun. Mass Spectrom., 27, 985-992.
[Yan 2016] Yan, G.X.; Zhang, J.; Shodhan, A.; Tian, M.; Miao, W. Cdk3, a conjugation-specific cyclin-dependent kinase, is essential for the initiation of meiosis in Tetrahymena thermophila (2016), Cell Cycle, 15, 2506-2514.
[Petrone 2016] Petrone, A.; Adamo, M.E.; Cheng, C.; Kettenbach, A.N. Identification of candidate cyclin-dependent kinase 1 (Cdk1) substrates in mitosis by quantitative phosphoproteomics (2016), Mol. Cell. Proteomics, 15, 2448-2461.
[Monnerat 2013] Monnerat, S.; Almeida Costa, C.I.; Forkert, A.C.; Benz, C.; Hamilton, A.; Tetley, L.; Burchmore, R.; Novo, C.; Mottram, J.C.; Hammarton, T.C. Identification and functional characterisation of CRK12:CYC9, a novel cyclin-dependent kinase (CDK)-cyclin complex in Trypanosoma brucei (2013), PLoS ONE, 8, e67327.